Pathway figure: Interplay and cooperation of Helicobacter pylori and gut microbiota in gastric carcinogenesis
Paper: Interplay and cooperation of Helicobacter pylori and gut microbiota in gastric carcinogenesis. Seyedeh Zahra Bakhti, et al. BMC Microbiol. 2021;21:258. PMC8461988, F1
Text mining of the figure suggests these Homo sapiens genes: TLR2, LTA, KRAS, CD14, TLR4, EGFR, PTGS2

Caption: The mechanism of gut microbiota in carcinogenesis. A). Chronic inflammation: Inflammation accelerates the invasion, metastasis, and progression of the tumor. Inflammatory cytokines are directly involved in DNA damage and lead to inflammation-associated cancer. Inflammatory factors can inhibit tumor suppressor genes such as p53, and activate oncogenes such as KRAS. Colibactin produced by Escherichia coli and Klebsiella pneumoniae can cause DNA damage and mutations and trigger chronic inflammation. Proliferation of Proteobacteria is associated with an increase in IL-6 and IL-8. Polysaccharide A (PSA) expressed by symbiont Bacteroides fragilis can suppress IL-17 induced by Helicobacter hepaticus. Specific filamentous bacteria (SFB) are involved in the production of IL-17 and the regulation of gut immune maturation. B). Immune regulation: Dysbiosis of the gut microbiota is associated with cellular immunity and immune function, which affects GC development. The innate immune system can detect the structural components of gut microbiota such as flagellin, lipopolysaccharide (LPS), and peptidoglycans through Toll-like receptors (TLRs) and NOD-like receptors and regulate the innate immune response. C). Microbial metabolites: Butyrate through interaction with G protein-coupled receptor 43 (GPR43), up-regulating IL10 expression, and activating histone deacetylase inhibition (HDACi) can induce the differentiation of IL10-producing T cells and regulatory T cells. The Lipoteichoic acid (LTA) produced by the gut microbiota specifically binds to CD14 (cluster of differentiation 14) or TLR2 and causes the excessive secretion of proinflammatory agents, thus promotes malignant transformation. LPS produced by intestinal microbiota enhances tumor development by regulating the high expression of prostaglandin-endoperoxide synthase 2 (PTGS2) and activating the epidermal growth factor receptor (EGFR) signaling pathway
